# FKBP2
Organism: Homo sapiens
Identifier: P26885
Protein name: Peptidyl-prolyl cis-trans isomerase FKBP2

Regulation collected from pathway and interaction resources:
1. Binding partners, no direction known: ARFGEF1 [HPRD, Lit-BM-17, SPIKE; PMID 12606707, 16713569]; BAG6 [HPRD, SPIKE; PMID 16169070, 16713569]; EPB41L2 [HPRD, Lit-BM-17, SPIKE; PMID 9531554, 16713569]; UBQLN4 [HPRD, Lit-BM-17, SPIKE; PMID 16713569]

Intercellular roles and location: intracellular